L-lysine degradation X (MetaCyc pathway; reactions matched in BKMS-react)

1. 5-aminopentanoate + 2-oxoglutarate = 5-oxopentanoate + L-glutamate
   enzyme: beta-alanine—2-oxoglutarate transaminase (EC 2.6.1.120); 4-aminobutyrate-2-oxoglutarate transaminase (EC 2.6.1.19) [Homo sapiens ABAT; Mus musculus Abat; Saccharomyces cerevisiae S288C UGA1; Escherichia coli K-12 gabT, puuE; Bacillus subtilis subsp. subtilis str. 168 gabT]; alanine transaminase (EC 2.6.1.2) [Homo sapiens GPT, GPT2; Mus musculus Gpt, Gpt2; Saccharomyces cerevisiae S288C ALT1; Escherichia coli K-12 alaA, alaC; Arabidopsis thaliana ALAAT1, ALAAT2, GGAT1, GGAT2]; 5-aminovalerate transaminase (EC 2.6.1.48) [Escherichia coli K-12 gabT]
   note: natural substrates
   ids: KEGG R02274; MetaCyc VAGL-RXN; BRENDA BR47695
2. cadaverine + 2-oxoglutarate = 5-aminopentanal + L-glutamate
   enzyme: 4-aminobutyrate-2-oxoglutarate transaminase (EC 2.6.1.19) [Homo sapiens ABAT; Mus musculus Abat; Saccharomyces cerevisiae S288C UGA1; Escherichia coli K-12 gabT, puuE; Bacillus subtilis subsp. subtilis str. 168 gabT]; diamine transaminase (EC 2.6.1.29) [Escherichia coli K-12 patA]; putrescine-2-oxoglutarate transaminase (EC 2.6.1.82) [Escherichia coli K-12 patA]
   note: natural substrates
   ids: MetaCyc RXN0-7317; BRENDA BS356455
3. L-lysine = cadaverine + CO2
   enzyme: ornithine decarboxylase (EC 4.1.1.17) [Homo sapiens ODC1; Mus musculus Odc1; Saccharomyces cerevisiae S288C SPE1; Escherichia coli K-12 speC, speF]; lysine decarboxylase (EC 4.1.1.18) [Escherichia coli K-12 ldcC, cadA]; arginine decarboxylase (EC 4.1.1.19) [Escherichia coli K-12 adiA, speA; Arabidopsis thaliana ADC1, ADC2; Bacillus subtilis subsp. subtilis str. 168 speA]; adenosylmethionine decarboxylase (EC 4.1.1.50) [Homo sapiens AMD1; Mus musculus Amd1, Amd2; Saccharomyces cerevisiae S288C SPE2; Escherichia coli K-12 speD; Arabidopsis thaliana SAMDC1, SAMDC2, SAMDC3, SAMDC4; Bacillus subtilis subsp. subtilis str. 168 speH]; diaminobutyrate decarboxylase (EC 4.1.1.86); lysine/ornithine carboxy-lyase (EC 4.1.1.B12)
   note: natural substrates
   ids: KEGG R00462; MetaCyc LYSDECARBOX-RXN; SABIO-RK 899; BRENDA BR6435
4. 5-aminovaleraldehyde + NAD+ + H2O = 5-aminovalerate + NADH + H+
   enzyme: aminobutyraldehyde dehydrogenase (EC 1.2.1.19) [Homo sapiens ALDH1A1, ALDH9A1, ALDH2; Mus musculus Aldh1a1, Aldh9a1, Aldh2; Escherichia coli K-12 patD, puuC; Arabidopsis thaliana ALDH10A8, ALDH10A9]; aldehyde dehydrogenase (NAD+) (EC 1.2.1.3) [Homo sapiens ALDH1A1, ALDH1B1, ALDH3A2, ALDH3B2, ALDH7A1, ALDH9A1, ALDH2; Mus musculus Aldh1a1, Aldh1a7, Aldh1b1, Aldh3a2, Aldh3b2, Aldh3b3, Aldh7a1, Aldh9a1, Aldh2; Saccharomyces cerevisiae S288C ALD2, ALD3, HFD1; Arabidopsis thaliana ALDH22A1, ALDH2B4, ALDH2B7, ALDH2C4, ALDH3F1, ALDH3H1, ALDH3I1, ALDH7B4; Bacillus subtilis subsp. subtilis str. 168 ywdH, aldX, dhaS, aldY]
   note: natural substrates
   ids: MetaCyc RXN0-7318; SABIO-RK 13011; BRENDA BS189118
5. succinyl-CoA + glutarate = succinate + glutaryl-CoA
   enzyme:  (EC 2.8.3); succinate-hydroxymethylglutarate CoA-transferase (EC 2.8.3.13) [Homo sapiens SUGCT; Mus musculus Sugct]; succinyl-CoA:acetate CoA-transferase (EC 2.8.3.18)
   note: natural substrates
   ids: MetaCyc RXN-14724; BRENDA BS358774
6. 5-oxopentanoate + NADP+ + H2O = glutarate + NADPH + H+
   enzyme:  (EC 1.2.1); glutarate-semialdehyde dehydrogenase (EC 1.2.1.20)
   note: natural substrates
   ids: MetaCyc RXN-8182; BRENDA BR29392
Gene names in square brackets are Swiss-Prot proteins with that EC number.